# Lead to SOD/Cat-mediated ROS neutralization
KEGG network element N01389, Homo sapiens
Type: Env factor

[Definition]
Pb -| SOD1

[Steps]
(1) Pb (Lead) inhibits SOD1.

[Perturbants]
* C06696 (Pb)  Lead

[Genes]
* SOD1; superoxide dismutase 1 (GeneID 6647)

[Network maps]
* Antioxidant system (cancer) (nt06253)

[Pathways]
* Chemical carcinogenesis - reactive oxygen species (hsa05208)

[Diseases]
* Gastric cancer (H00018)

[References]
* Lee JC et al. Oxidative stress and metal carcinogenesis. Free Radic Biol Med 53:742-57 (2012) doi:10.1016/j.freeradbiomed.2012.06.002
* El-Sayed IH et al. Prominent free radicals scavenging activity of tannic acid in lead-induced oxidative stress in experimental mice. Toxicol Ind Health 22:157-63 (2006) doi:10.1191/0748233706th256oa
* Gurer H and Ercal N. Can antioxidants be beneficial in the treatment of lead poisoning? Free Radic Biol Med 29:927-45 (2000) doi:10.1016/s0891-5849(00)00413-5
* Kumar A et al. Modulation of Superoxide Dismutase Activity by Mercury, Lead, and Arsenic. Biol Trace Elem Res 196:654-661 (2020) doi:10.1007/s12011-019-01957-3
* Zhao Q et al. Potential health risks of heavy metals in cultivated topsoil and grain, including correlations with human primary liver, lung and gastric cancer, in Anhui province, Eastern China. Sci Total Environ 470-471:340-7 (2014) doi:10.1016/j.scitotenv.2013.09.086
* Yuan W et al. Advances in Understanding How Heavy Metal Pollution Triggers Gastric Cancer. Biomed Res Int 2016:7825432 (2016) doi:10.1155/2016/7825432
